# Srrm2 (serine/arginine repetitive matrix 2)

Organism: Mus musculus
Source: PhosphoSitePlus regulatory sites

Modified sites with a known effect (1):
- S1068 phosphorylation: GSLSRSSsPVTELTA | function: protein degradation; molecular association, regulation; intracellular localization | protein binding: CCTA (disrupted) | note: changes the subcellular localization of SRm300 from the nucleus to the cytoplasm | PMID 30283027

Protein type: RNA splicing; RNA-binding; Spliceosome
UniProt: Q8BTI8
